MNXR156804: Exchange of Gm1B

Reaction: GM1b (homo sapiens) (MNXM1104485) [side 1] = GM1b (homo sapiens) (MNXM1104485) [side 2]
Mass and charge balanced. Transport between compartments.
Compounds:
- GM1b (homo sapiens) (MNXM1104485; biggM:gm1b_hs), C56H95N3O31*, charge -1, SMILES [*]C(=O)N[C@@H](CO[C@@H]1O[C@H](CO)[C@@H](O[C@@H]2O[C@H](CO)[C@H](O[C@@H]3O[C@H](CO)[C@H](O)[C@H](O[C@@H]4O[C@H](CO)[C@H](O)[C@H](O[C@]5(C(=O)[O-])C[C@H](O)[C@@H](NC(C)=O)[C@H]([C@H](O)[C@H](O)CO)O5)[C@H]4O)[C@H]3NC(C)=O)[C@H](O)[C@H]2O)[C@H](O)[C@H]1O)[C@H](O)/C=C/CCCCCCCCCCCCC

The same reaction in each source database:
- BiGG EX_gm1b_hs_e (Exchange of Gm1B): GM1b (homo sapiens) [model boundary] = GM1b (homo sapiens) [extracellular]
